An enzyme

Reaction:
N-sulfo-D-glucosamine + H2O = D-glucosamine + sulfate

Reactions in KEGG:
G13036 + H2O <=> G13037 + Sulfate (R07814)
N-Sulfo-D-glucosamine + H2O <=> D-Glucosamine + Sulfate (R01963)

Substrates:
N-sulfo-D-glucosamine; H2O

Products:
D-glucosamine; sulfate

Pathways:
Glycosaminoglycan degradation (map00531)
Metabolic pathways (map01100)

The enzyme described above: N-sulfoglucosamine sulfohydrolase
EC 3.10.1.1
Class: Hydrolases > Acting on sulfur-nitrogen bonds > Acting on sulfur-nitrogen bonds (only sub-subclass identified to date)
Systematic name: N-sulfo-D-glucosamine sulfohydrolase
Also called: sulfoglucosamine sulfamidase; heparin sulfamidase; 2-desoxy-D-glucoside-2-sulphamate sulphohydrolase (sulphamate sulphohydrolase)

Orthologs:
N-sulfoglucosamine sulfohydrolase (SGSH, K01565): human SGSH

History:
EC 3.10.1.1 created 1972, modified 1981, modified 1982

References:
Dietrich CP. Enzymic degradation of heparin. A sulphamidase and a sulphoesterase from Flavobacterium heparinum. Biochem J 111:91-5 (1969) PMID:5775690
Mahuran D et al. A rapid four column purification of 2-deoxy-D-glucoside-2-sulphamate sulphohydrolase from human liver. Biochim Biophys Acta 757:359-65 (1983) PMID:6849981
